A compound

## Properties
* Formula: C24H36O5
* Exact mass: 404.2563
* Mol weight: 404.54
* Type: PK
* Organism: Aspergillus terreus
* Gene: lovB(LNKS) [UP:Q9Y8A5]; LovC(LNKS)

Name of this compound: Lovastatin
KEGG compound C07074

## Comment
* Same as: D00359

## Cross-references
* CAS: 75330-75-5
* PubChem: 9285
* ChEBI: 40303
* KNApSAcK: C00000547
* PDB-CCD: 803[PDBj]
* NIKKAJI: J22.276C
